Possible Homo sapiens genes, matched automatically to the figure's text: ATR, MDM2, CDK6, CDK4, FGFR1, EZH2, SMARCA2, SMARCA4, ARID1B, BRD9
Possible Mus musculus genes, matched automatically to the figure's text: Atr, Mdm2, Cdk6, Cdk4, Fgfr1, Ezh2, Smarca2, Smarca4, Arid1b, Brd9

Caption: Illustration of reported vulnerabilities of cancers with loss-of-function mutations in SWI/SNF-complex genes, depicting both therapeutic opportunities supported only by preclinical evidence and treatments currently being evaluated in ongoing clinical trials (). The therapeutic targets include: residual SWI/SNF complexes,,,; Polycomb repressive complex 2 (PRC2), mainly its enzymatic subunit, enhancer of Zeste homologue 2 (EZH2), and predominantly in SMARCB1-mutant or SMARCA4-mutant,; components of the DNA damage repair pathway, in particular, poly(ADP-ribose) polymerase (PARP) and ATR in ARID1A-mutant cancers,; and receptor tyrosine kinases (RTKs) in several cancers enriched for mutations in SWI/SNF-complex genes, in a context-specific manner,,,. Targeting of Aurora A or CDK4/6 (cell-cyle kinases), MDM2 (a negative regulator of the tumour suppressor p53), autophagy or the proteasome could also be of potential therapeutic benefit in patients with cancers harbouring particular SWI/SNF-complex abberations,,,. Additionally, mutations in several genes encoding SWI/SNF-complex subunits have been associated with sensitivity to immune-checkpoint inhibitors targeting programmed cell death 1 (PD-1) or programmed cell death 1 ligand 1 (PD-L1),–,,. ARID1A, AT-rich interactive domain-containing protein 1A; bromodomain-containing protein 9, BRD9; FGFR1, fibroblast growth factor receptor 1; HDACs, histone deacetylases; PDGFR, platelet-derived growth factor receptor; SMARCA2/4, SWI/SNF-related matrix-associated actin-dependent regulator of chromatin subfamily A member 2 or 4.
Paper: The SWI/SNF complex in cancer — biology, biomarkers and therapy. Priya Mittal, et al. Nat Rev Clin Oncol. ;17(7):435-448. PMC8723792, F3
Pathway figure: Translational science of cancers with SWI/SNF complex aberrations
